Mutation-inactivated DJ1 to FAS-JNK signaling patwhay
KEGG network element N01057, Homo sapiens
Type: Variant

## Definition
DJ1* // (DAXX+ASK1) -> JNK

## Steps
(1) DJ1* (PARK7*) has lost its interaction with (DAXX+ASK1) (DAXX+MAP3K5).
(2) (DAXX+ASK1) activates JNK (MAPK8, MAPK9, MAPK10).

## Variants
11315v1 (DJ1*)  PARK7 mutation

## Genes
PARK7; Parkinsonism associated deglycase (GeneID 11315)
DAXX; death domain associated protein (GeneID 1616)
MAP3K5; mitogen-activated protein kinase kinase kinase 5 (GeneID 4217)
MAPK8; mitogen-activated protein kinase 8 (GeneID 5599)
MAPK9; mitogen-activated protein kinase 9 (GeneID 5601)
MAPK10; mitogen-activated protein kinase 10 (GeneID 5602)

## Network maps
Parkinson disease (nt06463)

## Pathways
Parkinson disease (hsa05012)

## Diseases
Parkinson disease (H00057)

## References
Oh SE and Mouradian MM. Regulation of Signal Transduction by DJ-1. Adv Exp Med Biol 1037:97-131 (2017) doi:10.1007/978-981-10-6583-5_8
Junn E et al. Interaction of DJ-1 with Daxx inhibits apoptosis signal-regulating kinase 1 activity and cell death. Proc Natl Acad Sci U S A 102:9691-6 (2005) doi:10.1073/pnas.0409635102
